MNXR177993: acyl-CoA:sphingosine N-acyltransferase

Reaction: Ceramides + CoA = sphing-4-enine + ACYL-COA
Not balanced or not checked.
Compounds:
- Ceramides (MNXM1106783; seedM:cpd26685), C4H7NO3*2, charge 0, SMILES [*]C(=O)N[C@@H](CO)[C@@H]([*])O
- CoA (MNXM727276; chebi:57287), C21H32N7O16P3S, charge -4, SMILES CC(C)(COP(=O)([O-])OP(=O)([O-])OC[C@H]1O[C@@H](N2C=NC3=C2N=CN=C3N)[C@H](O)[C@@H]1OP(=O)([O-])[O-])[C@@H](O)C(=O)NCCC(=O)NCCS
- sphing-4-enine (MNXM1364421; chebi:57756), C18H38NO2, charge 1, SMILES CCCCCCCCCCCCC/C=C/[C@@H](O)[C@@H]([NH3+])CO
- ACYL-COA (MNXM491059; seedM:cpd22234), C22H31N7O17P3S*, charge -4, SMILES [*]C(=O)SCCNC(=O)CCNC(=O)[C@H](O)C(C)(C)COP(=O)([O-])OP(=O)([O-])OC[C@H]1O[C@@H](N2C=NC3=C(N)N=CN=C32)[C@H](O)[C@@H]1OP(=O)([O-])[O-]
EC numbers: 2.3.1.24 (sphingosine N-acyltransferase)

The same reaction in each source database:
- ModelSEED rxn27212 (acyl-CoA:sphingosine N-acyltransferase; SPHINGOSINE-N-ACYLTRANSFERASE-RXN.c; ceramide synthetase; sphingosine N-acyltransferase; sphingosine acyltransferase): Sphingoid + ACYL-COA = CoA + H+ + Ceramides
